MNXR203185: reaction in the MetaNetX namespace

Reaction: 4-methylbenzyl alcohol + O2 = 4-methylbenzaldehyde + H2O2
Mass and charge balanced.

The same reaction in each source database:
- Rhea 80435: 4-methylbenzyl alcohol + O2 = 4-methylbenzaldehyde + H2O2
